Organism: Mus musculus
Assembly: Heterodimer

Components:
1. Myc (Myc proto-oncogene protein, UniProt P01108), 1 copy
2. Max (Protein max, UniProt P28574), 1 copy

Evidence: physical interaction evidence used in manual assertion (ECO:0000353); intact:EBI-2654959

Complex: Myc-Max transcriptional activator complex
Complex Portal accession: CPX-97

Proto-oncogenic transcriptional activator recognizing E box hexanucleotide. E-boxes contain the DNA consensus sequence CACGTG3 and are located within gene promoters. The Myc-Max heterodimer upregulates gene transcriptions by interaction with TATA binding protein (TBP, P29037), which in turn upregulates RNA polymerase transcription of the gene. Role in cellular proliferation and division.

Properties: The complex may dimerize to form a bivalent heterotetramer. which may enable the complex to engage multiple cognate sites

Gene Ontology: Myc-Max complex (GO:0071943); E-box binding (GO:0070888); positive regulation of transcription, DNA-templated (GO:0045893); transcription factor activity, sequence-specific DNA binding (GO:0003700); nucleus (GO:0005634)